# Daci_0595 regulon

Organism: Variovorax paradoxus S110
Source: RegPrecise 3
Regulator type: Transcription factor
Size: 10 genes in 1 operons
Method: comparative genomics reconstruction; positions are relative to the first gene's start codon

Regulated operons:
- PF01810-PF00892-COG1167-Aave_4745-PF01810-Bpro_4241-phzF-Aave_4440-PF01810-Aave_4441. Site: CTTCTGTGTCG-(10)-CAATACAGTTT-(15)-CAACTGTATCG-(0)-GAACTGTAATG at -93 (score 16.4). Genes: PF01810 (Vapar_0747): Transporter, LysE family; PF00892 (Vapar_0746): Permease of the drug/metabolite transporter (DMT) superfamily; COG1167 (Vapar_0745): Aspartate aminotransferase (AspB-4) (EC 2.6.1.1); Aave_4745 (Vapar_0744): ThiJ/PfpI family protein; PF01810 (Vapar_0743): Transporter, LysE family; Bpro_4241 (Vapar_0742): Glutathione S-transferase domain protein; phzF (Vapar_0741): Phenazine biosynthesis protein PhzF; Aave_4440 (Vapar_0740): Riboflavin-specific deaminase; PF01810 (Vapar_0739): Transporter, LysE family; Aave_4441 (Vapar_0738): Pyridoxal-5'-phosphate-dependent enzyme, threonine dehydratase (EC 4.3.1.19).

Biological process: Metabolite transport
Regulator family: GntR/MocR
Regulator locus tag: Vapar_0748
Regulog: Daci_0595 - Comamonadaceae
